Organism: Shigella flexneri

Member: N-acetylmuramic acid 6-phosphate etherase, gene murQ (SF2481), UniProt Q83QN4, EC 4.2.1.126
  N-acetyl-D-muramate 6-phosphate + H2O = N-acetyl-D-glucosamine 6-phosphate + (R)-lactate [RHEA:26410]
  Function: Specifically catalyzes the cleavage of the D-lactyl ether substituent of MurNAc 6-phosphate, producing GlcNAc 6-phosphate and D-lactate. Together with AnmK, is also required for the utilization of anhydro-N-acetylmuramic acid (anhMurNAc) either imported from the medium or derived from its own cell wall murein, and thus plays a role in cell wall recycling.
  Evidence for the pathway: by sequence model
Regulator: HTH-type transcriptional regulator MurR, gene murR (SF2482), UniProt Q83K75
  Function: Represses the expression of the murPQ operon involved in the uptake and degradation of N-acetylmuramic acid (MurNAc). Binds to two adjacent inverted repeats within the operator region. MurNAc 6-phosphate, the substrate of MurQ, is the specific inducer that weakens binding of MurR to the operator.

Pathway: N-acetylmuramate degradation (amino-sugar metabolism) in Shigella flexneri.
